RHEA:36927: (21Z,24Z,27Z,30Z)-hexatriacontatetraenoyl-CoA + malonyl-CoA + H(+) = 3-oxo-(23Z,26Z,29Z,32Z)-octatriacontatetraenoyl-CoA + CO2 + CoA

Left side:
- (21Z,24Z,27Z,30Z)-hexatriacontatetraenoyl-CoA [(21Z,24Z,27Z,30Z)-hexatriacontatetraenoyl-CoA(4−)]: CHEBI:74293; formula C57H94N7O17P3S, charge -4; SMILES CCCCC/C=C\C/C=C\C/C=C\C/C=C\CCCCCCCCCCCCCCCCCCCC(=O)SCCNC(=O)CCNC(=O)[C@H](O)C(C)(C)COP(=O)([O-])OP(=O)([O-])OC[C@H]1O[C@@H](n2cnc3c(N)ncnc32)[C@H](O)[C@@H]1OP(=O)([O-])[O-]
- malonyl-CoA [malonyl-CoA(5−)]: CHEBI:57384; formula C24H33N7O19P3S, charge -5; SMILES CC(C)(COP(=O)([O-])OP(=O)([O-])OC[C@H]1O[C@@H](n2cnc3c(N)ncnc32)[C@H](O)[C@@H]1OP(=O)([O-])[O-])[C@@H](O)C(=O)NCCC(=O)NCCSC(=O)CC(=O)[O-]
- H(+) [hydron]: CHEBI:15378; formula H, charge 1; SMILES [H+]
Right side:
- 3-oxo-(23Z,26Z,29Z,32Z)-octatriacontatetraenoyl-CoA [(23Z,26Z,29Z,32Z)-3-oxooctatriacontatetraenoyl-CoA(4−)]: CHEBI:74294; formula C59H96N7O18P3S, charge -4; SMILES CCCCC/C=C\C/C=C\C/C=C\C/C=C\CCCCCCCCCCCCCCCCCCCC(=O)CC(=O)SCCNC(=O)CCNC(=O)[C@H](O)C(C)(C)COP(=O)([O-])OP(=O)([O-])OC[C@H]1O[C@@H](n2cnc3c(N)ncnc32)[C@H](O)[C@@H]1OP(=O)([O-])[O-]
- CO2 [carbon dioxide]: CHEBI:16526; formula CO2, charge 0; SMILES O=C=O
- CoA [coenzyme A(4−)]: CHEBI:57287; formula C21H32N7O16P3S, charge -4; SMILES CC(C)(COP(=O)([O-])OP(=O)([O-])OC[C@H]1O[C@@H](n2cnc3c(N)ncnc32)[C@H](O)[C@@H]1OP(=O)([O-])[O-])[C@@H](O)C(=O)NCCC(=O)NCCS
Reaction SMILES (left to right): CCCCC/C=C\C/C=C\C/C=C\C/C=C\CCCCCCCCCCCCCCCCCCCC(=O)SCCNC(=O)CCNC(=O)[C@H](O)C(C)(C)COP(=O)([O-])OP(=O)([O-])OC[C@H]1O[C@@H](N2C=NC3=C2N=CN=C3N)[C@H](O)[C@@H]1OP(=O)([O-])[O-].CC(C)(COP(=O)([O-])OP(=O)([O-])OC[C@H]1O[C@@H](N2C=NC3=C2N=CN=C3N)[C@H](O)[C@@H]1OP(=O)([O-])[O-])[C@@H](O)C(=O)NCCC(=O)NCCSC(=O)CC(=O)[O-].[H+]>>CCCCC/C=C\C/C=C\C/C=C\C/C=C\CCCCCCCCCCCCCCCCCCCC(=O)CC(=O)SCCNC(=O)CCNC(=O)[C@H](O)C(C)(C)COP(=O)([O-])OP(=O)([O-])OC[C@H]1O[C@@H](N2C=NC3=C2N=CN=C3N)[C@H](O)[C@@H]1OP(=O)([O-])[O-].O=C=O.CC(C)(COP(=O)([O-])OP(=O)([O-])OC[C@H]1O[C@@H](N2C=NC3=C2N=CN=C3N)[C@H](O)[C@@H]1OP(=O)([O-])[O-])[C@@H](O)C(=O)NCCC(=O)NCCS
Status: approved, chemically balanced.
Gene Ontology function: GO:0009922 fatty acid elongase activity
Specific form of: a very-long-chain acyl-CoA + malonyl-CoA + H(+) = a very-long-chain 3-oxoacyl-CoA + CO2 + CoA (RHEA:32727)

Enzymes curated in Swiss-Prot (4 proteins, 4 organisms):
- Homo sapiens (Human): ELOVL4, Very long chain fatty acid elongase 4 (Q9GZR5; physiological direction left-to-right; by similarity)
- Macaca fascicularis (Crab-eating macaque) (Cynomolgus monkey): ELOVL4, Very long chain fatty acid elongase 4 (Q95K73; physiological direction left-to-right; by similarity)
- Macaca mulatta (Rhesus macaque): ELOVL4, Very long chain fatty acid elongase 4 (Q3S8M4; physiological direction left-to-right; by similarity)
- Mus musculus (Mouse): Elovl4, Very long chain fatty acid elongase 4 (Q9EQC4; physiological direction left-to-right; curator inference; PMID:22158834)

Literature: PMID:22158834
